# tgs1 (Probable diacyglycerol O-acyltransferase tgs1, P9WKC9), Mycobacterium tuberculosis H37Rv

Lipid metabolism enzyme curated in SwissLipids (SLP:000001146). Curated reactions: 1.

- di-(9Z)-octadecenoylglycerol + (9Z)-octadecenoyl-CoA => CoA + 1,2,3-tri-(9Z-octadecenoyl)-sn-glycerol [RHEA:45781]